A compound

## Properties
  Formula: C20H30O5
  Exact mass: 350.2093
  Mol weight: 350.4492

## Classification
  Lipids > FA  Fatty acyls > FA03 Eicosanoids > FA0307 Hydroxy/hydroperoxyeicosapentaenoic acids

Name of this compound: 5S-Hydroperoxy-18R-HEPE
KEGG compound C18176
Also called: 5S-Hydroperoxy-18R-hydroxy-6E,8Z,11Z,14Z,16E-eicosapentaenoic acid

## Cross-references
  PubChem: 96024392
  ChEBI: 81562
  LIPIDMAPS: LMFA03070034
